EC 1.21.1.1: iodotyrosine deiodinase (BRENDA) (part 1 of 2)
Reaction: 3-iodo-L-tyrosine + NADP+ + Iodide = 3,5-diiodo-L-tyrosine + NADPH + H+
Class: Oxidoreductases > Catalysing the reaction X-H + Y-H = X-Y > iodotyrosine deiodinase
Synonyms: DEHAL1, Dehal1 protein, DEHAL1B, iodotyrosine dehalogenase 1, iodotyrosine deiodinase, IYD, lyd, NADH oxidase/flavin reductase, SUP-18, SUP-18 IYD, TDH

Gaupale, T.; Mathi, A.; Ravikumar, A.; Bhargava, S. Localization and enzyme activity of iodotyrosine dehalogenase 1 during metamorphosis of frog Microhyla ornata (2009), Ann. N. Y. Acad. Sci., 1163, 402-406.
Organisms: Microhyla ornata
Substrates and products: 3,5-diiodo-L-tyrosine + NADPH + H+ -> 3-iodo-L-tyrosine + NADP+ + I-; 3-iodo-L-tyrosine + NADPH + H+ -> L-tyrosine + NADP+ + I-
Specific activity: 4 µmol/min/mg (stage 42, tail); 6.1 µmol/min/mg (stage 44, lower jaw); 6.6 µmol/min/mg (stage 46, lower jaw); 9.2 µmol/min/mg (stage 44, brain); 17.9 µmol/min/mg (stage 42, lower jaw); 24.01 µmol/min/mg (stage 44, lower jaw); 28.4 µmol/min/mg (stage 46, lower jaw); 65.8 µmol/min/mg (stage 42, brain); 109 µmol/min/mg (stage 42, brain); 118.6 µmol/min/mg (stage 44, tail); 125 µmol/min/mg (stage 46, brain); 138.5 µmol/min/mg (stage 42, tail); 157.7 µmol/min/mg (stage 44, brain)
Source tissue: brain (during metamorphosis, DEHAL1 enzyme activity is higher on diiodotyrosine as compared to monoiodotyrosine. Using diiodotyrosine as a substrate, maximal activity is detected at stage 44 in the brain, while it is higher at stage 42 in the tail. With monoiodotyrosine as a substrate, highest activity is detected in the brain at stage 42); cerebellum; infundibular nucleus (ventral part); jaw; mucous gland; olfactory epithelium; pituitary gland; tadpole (tadpole tail fin. During metamorphosis, DEHAL1 enzyme activity is higher on diiodotyrosine as compared to monoiodotyrosine. Using diiodotyrosine as a substrate, maximal activity is detected at stage 44 in the brain, while it is higher at stage 42 in the tail (138.5 U/mg protein). With monoiodotyrosine as a substrate, highest activity is detected in the brain at stage 42); ventricular zone (ventricular lining of the fourth ventricle)
Names used: DEHAL1

Dumas, P.; Maziere, B.; Autissier, N.; Michel, R. Specificity of thyroidal and hepatic microsomal iodotyrosine deiodinase (1973), Biochim. Biophys. Acta, 293, 36-47.
Organisms: Rattus norvegicus
Substrates and products: while L-iodotyrosines are almost completely dehalogenated, D-iodotyrosines, alpha-methyl-DL-iodotyrosines and 3,5-diiodo-4-hydroxyphenyl-DL-lactic acid are poor substrates for the deiodinase. No substrates are 3,5-diiodo-4-hydroxyphenyl-alpha-guanidyl propionic acid, 3,5-diiodo-4-hydroxyphenyl propionic acid, 3,5-diiodotyramine, 3-iodo-5-nitro-L-tyrosine and 3-iodo-L-phenylalanine
Source tissue: liver; thyroid

Goswami, A.; Rosenberg, I. Studies on a soluble thyroid iodotyrosine deiodinase: activation by NADPH and electron carriers (1977), Endocrinology, 101, 331-341.
Organisms: Bos taurus
Inhibitors (-): 2,2'-dipyridyl; N-ethylmaleimide; o-phenanthroline
Localisation: microsome
Source tissue: thyroid
Renaturation: activation of purified enzyme by dithionite, methyl viologen, or ferredoxin, but not by photo-reduced FMN or by reducing agents having more positive oxidation-reduction potentials than the ferredoxin-NADP system

Krause, K.; Karger, S.; Gimm, O.; Sheu, S.; Dralle, H.; Tannapfel, A.; Schmid, K.; Dupuy, C.; Fuhrer, D. Characterisation of DEHAL1 expression in thyroid pathologies (2007), Eur. J. Endocrinol., 156, 295-301.
Organisms: Homo sapiens
Expression: study on enzyme expression in thyroid pathology. The highest DEHAL1 mRNA levels are found in Graves' disease thyroids, while downregulation of DEHAL1 and DEHAL1B mRNA occurrs in papillary thyroid carcinomas and anaplastic thyroid carcinomas. DEHAL1 protein is overexpressed in toxic thyroid nodules and Graves' disease thyroids with predominant apical staining in all samples. A weaker and patchy staining pattern is found in benign cold thyroid nodules and normal thyroids. In differentiated thyroid cancers such as follicular thyroid carcinomas and papillary thyroid carcinomas, a diffuse cytoplasmic DEHAL1 expression is found. In partially differentiated thyroid cancers and anaplastic thyroid carcinomas, DEHAL1 expression is faint or absent
Source tissue: thyroid
Application: medicine (study on enzyme expression in thyroid pathology. The highest DEHAL1 mRNA levels are found in Graves' disease thyroids, while downregulation of DEHAL1 and DEHAL1B mRNA occurrs in papillary thyroid carcinomas and anaplastic thyroid carcinomas. DEHAL1 protein is overexpressed in toxic thyroid nodules and Graves' disease thyroids with predominant apical staining in all samples. A weaker and patchy staining pattern is found in benign cold thyroid nodules and normal thyroids. In differentiated thyroid cancers such as follicular thyroid carcinomas and papillary thyroid carcinomas, a diffuse cytoplasmic DEHAL1 expression is found. In partially differentiated thyroid cancers and anaplastic thyroid carcinomas, DEHAL1 expression is faint or absent)
Names used: DEHAL1B

Gnidehou, S.; Caillou, B.; Talbot, M.; Ohayon, R.; Kaniewski, J.; Noel-Hudson, M.S.; Morand, S.; Agnangji, D.; Sezan, A.; Courtin, F.; Virion, A.; Dupuy, C. Iodotyrosine dehalogenase 1 (DEHAL1) is a transmembrane protein involved in the recycling of iodide close to the thyroglobulin iodination site (2004), FASEB J., 18, 1574-1576.
Organisms: Homo sapiens, Sus scrofa
Protein: IYD (Q6PHW0) [Homo sapiens]; IYD (Q6TA49) [Sus scrofa]
Substrates and products: 3,5-diiodo-L-tyrosine + NADPH + H+ -> 3-iodo-L-tyrosine + NADP+ + I- (substrate 3-iodo-L-tyrosine is preferred over 3,5-diiodotyrosine) [Sus scrofa]; 3-iodo-L-tyrosine + NADPH + H+ -> L-tyrosine + NADP+ + I- [Sus scrofa]
Expression: up-regulated (DEHAL12 is upregulated by cAMP) [Sus scrofa]
Localisation: membrane (transmembrane protein, partly exposed to cell surface, protein accumulates at the apical pole of thyrocytes) [Sus scrofa]
Source tissue: thyroid [Sus scrofa, Homo sapiens]
Post-translational modification: proteolytic modification (putative signal peptide with a possible cleavage site between Ala23 and Asp24) [Homo sapiens]
Subunits: x * 33000, SDS-PAGE and calculated [Sus scrofa, Homo sapiens]
Molecular weight: 33000 Da (x * 33000, SDS-PAGE and calculated) [Sus scrofa, Homo sapiens]
Cloning: transfection of HEK-293 cells results in active protein, but not of CHO cells [Sus scrofa]

Chiu, K.; Wong, C. The snake thyroid gland. III. Mono-iodotyrosine deiodinase (1978), Gen. Comp. Endocrinol., 35, 93-95.
Organisms: Elaphe taeniurus
Substrates and products: 3-iodo-L-tyrosine + NADPH + H+ -> L-tyrosine + NADP+ + I-
Specific activity: activity ranges from 0.0001 to 0.0003 microg/min/mg of tissue
Source tissue: thyroid gland

McTamney, P.M.; Rokita, S.E. A mammalian reductive deiodinase has broad power to dehalogenate chlorinated and brominated substrates (2009), J. Am. Chem. Soc., 131, 14212-14213.
Organisms: Homo sapiens
Substrates and products: 3-bromo-L-tyrosine + NADPH + H+ -> L-tyrosine + NADP+ + Br-; 3-chloro-L-tyrosine + NADPH + H+ -> L-tyrosine + NADP+ + Cl-; 3-iodo-L-tyrosine + NADPH + H+ -> L-tyrosine + NADP+ + I-
Cofactors: flavin (presence of a neutral flavin radical during the reaction. Radical is stable and persists at 4°C under aerobic conditions for many days)
Names used: IYD

Rosenberg, I.; Goswami, A. Purification and characterization of a flavoprotein from bovine thyroid with iodotyrosine deiodinase activity (1979), J. Biol. Chem., 254, 12318-12325.
Organisms: Bos taurus
Substrates and products: 3,5-diiodo-L-tyrosine + NADPH + H+ -> 3-iodo-L-tyrosine + NADP+ + I-; 3-iodo-L-tyrosine + NADPH + H+ -> L-tyrosine + NADP+ + I-
Cofactors: FMN (1 mol of FMN per mol of protein)
Activators (+): 2-mercaptoethanol (maximal activity at 50 mM); FAD (up to 1.5fold stimulation); FMN (up to 1.5fold stimulation); enzyme activity increases at high ionic strength
KM: 0.0025 mM for 3,5-diiodo-L-tyrosine (pH 7.4, 38°C); 0.05 mM for 3-iodo-L-tyrosine (pH 7.4, 38°C)
kcat: 10 s-1 for 3,5-diiodo-L-tyrosine (pH 7.4, 38°C); 18 s-1 for 3-iodo-L-tyrosine (pH 7.4, 38°C)
Specific activity: 7800 µmol/min/mg (pH 7.4, 38°C)
Localisation: microsome; mitochondrion
Source tissue: thyroid gland
Subunits: dimer (2 * 22300, SDS-PAGE)
Molecular weight: 22300 Da (2 * 22300, SDS-PAGE); 42000 Da (gel filtration)
pH optimum: 6.3
Storage: -15 to -20°C in 10 mM phosphate buffer, stable for months; 0 to 4°C in 10 mM phosphate buffer, stable for weeks

Goswami, A.; Rosenberg, I. Characterization of a flavoprotein iodotyrosine deiodinase from bovine thyroid. Flavin nucleotide binding and oxidation-reduction properties (1979), J. Biol. Chem., 254, 12326-12330.
Organisms: Bos taurus
Cofactors: FAD; FMN (enzyme is reduced in two successive 1-electron oxidation-reduction steps. The oxidation-reduction potential of the couple semiquinone/fully reduced enzyme is -0.412 V at pH 7 and 25°C. The value for the oxidized/semiquinone couple is -0.190 V at pH 7 and 25°C)
Localisation: soluble
Source tissue: thyroid gland
Purification: purification of stable aporptoein
Renaturation: apoprotein binds FMN with an almost complete restoration of enzymatic activity. It can also bind FAD with partial restoration of activity, but does not bind riboflavin

Friedman, J.E.; Watson, J.A.; Lam, D.W.; Rokita, S.E. Iodotyrosine deiodinase is the first mammalian member of the NADH oxidase/flavin reductase superfamily (2006), J. Biol. Chem., 281, 2812-2819.
Organisms: Mus musculus, Sus scrofa
Protein: Iyd (Q9DCX8) [Mus musculus]; IYD (Q6TA49) [Sus scrofa]
Substrates and products: 3,5-diiodo-L-tyrosine + dithionite -> 3-iodo-L-tyrosine + ? + I- [Mus musculus]; 3,5-diiodo-L-tyrosine + NADPH + H+ -> 3-iodo-L-tyrosine + NADP+ + I- [Sus scrofa, Mus musculus]
KM: 0.00202 mM for 3,5-diiodo-L-tyrosine (cosubstrate NADPH, pH 7.4, 25°C) [Mus musculus]; 0.0044 mM for 3,5-diiodo-L-tyrosine (cosubstrate dithionite, pH 7.4, 25°C) [Mus musculus]
kcat: 0.11 s-1 for 3,5-diiodo-L-tyrosine (cosubstrate dithionite, pH 7.4, 25°C) [Mus musculus]
Specific activity: 3100 µmol/min/mg (pH 7.4, 25°C) [Sus scrofa]
Localisation: membrane [Sus scrofa, Mus musculus]
Source tissue: thyroid gland [Sus scrofa, Mus musculus]
Subunits: x * 30000, SDS-PAGE [Sus scrofa]; x * 32800, SDS-PAGE and calculated [Mus musculus]
Molecular weight: 30000 Da (x * 30000, SDS-PAGE) [Sus scrofa]; 32800 Da (x * 32800, SDS-PAGE and calculated) [Mus musculus]
Cloning: expression in HEK-293 cell [Mus musculus]
Purification: solubilization by 0.1% CHAPS [Sus scrofa, Mus musculus]

Thomas, S.R.; McTamney, P.M.; Adler, J.M.; Laronde-Leblanc, N.; Rokita, S.E. Crystal structure of iodotyrosine deiodinase, a novel flavoprotein responsible for iodide salvage in thyroid glands (2009), J. Biol. Chem., 284, 19659-19667.
Organisms: Mus musculus
Protein: Iyd (Q9DCX8)
Substrates and products: 3,5-diiodo-L-tyrosine + NADPH + H+ -> 3-iodo-L-tyrosine + NADP+ + I-; 3-iodo-L-tyrosine + NADPH + H+ -> L-tyrosine + NADP+ + I-
Crystal structure: structures of soluble enzyme lacking codons for amino acids 2-33 and two co-crystals containing substrates, mono- and diiodotyrosine, alternatively, at resolutions of 2.0 A, 2.45 A, and 2.6 A, respectively. Substrate coordination induces formation of an additional helix and coil that act as an active site lid to shield the resulting substrateflavin complex from solvent. This complex is stabilized by aromatic stacking and extensive hydrogen bonding between the substrate and flavin. The carbon-iodine bond of the substrate is positioned directly over the C-4a/N-5 region of the flavin to promote electron transfer
Cloning: expression of a derivative lacking codons for amino acids 233 to gain a soluble protein

Solis-S, J.C.; Villalobos, P.; Orozco, A.; Valverde-R, C. Comparative kinetic characterization of rat thyroid iodotyrosine dehalogenase and iodothyronine deiodinase type 1 (2004), J. Endocrinol., 181, 385-392.
Organisms: Rattus norvegicus
Substrates and products: 3,5-diiodo-L-tyrosine + NADPH + H+ -> 3-iodo-L-tyrosine + NADP+ + I-; 3-iodo-L-tyrosine + NADPH + H+ -> L-tyrosine + NADP+ + I-
KM: 0.001 mM for 3-iodo-L-tyrosine (method NADPH oxidation, pH 7.4, 37°C); 0.0011 mM for 3-iodo-L-tyrosine (method 125I release, pH 7.4, 37°C); 0.0011 mM for 3,5-diiodo-L-tyrosine (method NADPH oxidation, pH 7.4, 37°C); 0.0015 mM for 3,5-diiodo-L-tyrosine (method 125I release, pH 7.4, 37°C); 0.027 mM for NADPH (method 125I release, pH 7.4, 37°C)
Source tissue: thyroid gland
Names used: TDH

Rosenberg, I. Purification of iodotyrosine deiodinase from bovine thyroid (1970), Metab. Clin. Exp., 19, 785-798.
Organisms: Bos taurus
Substrates and products: 3,5-diiodo-L-tyrosine + dithionite -> 3-iodo-L-tyrosine + ? + I- (solubilized enzyme preparations are active with dithionite, but not with NADPH. Particle-bound enzyme uses both dithionite and NADPH. At concentrations of substrate below 1 microM, 3,5-diiodo-L-tyrosine is more rapidly deiodinated than 3-iodo-L-tyrosine, which is reversed at concentrations greater than 5 microM); 3,5-diiodo-L-tyrosine + NADPH + H+ -> 3-iodo-L-tyrosine + NADP+ + I- (solubilized enzyme preparations are active with dithionite, but not with NADPH. Particle-bound enzyme uses both dithionite and NADPH. At concentrations of substrate below 1 microM, 3,5-diiodo-L-tyrosine is more rapidly deiodinated than 3-iodo-L-tyrosine, which is reversed at concentrations greater than 5 microM)
Activators (+): FAD; FMN
Inhibitors (-): 3,5-diiodo-L-tyrosine (pronounced substrate inhibition above 5 microM)
Source tissue: thyroid gland

Buss, J.M.; McTamney, P.M.; Rokita, S.E. Expression of a soluble form of iodotyrosine deiodinase for active site characterization by engineering the native membrane protein from Mus musculus (2012), Protein Sci., 21, 351-361.
Organisms: Mus musculus
Protein: Iyd (Q9DCX8) (Iyd (Q9DCX8): isoform iodotyrosine dehalogenase 1)
Natural substrates and products: 3,5-diiodo-L-tyrosine + NADPH + H+ -> 3-iodo-L-tyrosine + NADP+ + I-; 3-iodo-L-tyrosine + NADPH + H+ -> L-tyrosine + NADP+ + I-
Cofactors: FMN; FMNH2
KM: 0.019 mM for 3,5-diiodo-L-tyrosine (enzyme expressed in Pichia pastoris, pH not specified in the publication, temperature not specified in the publication); 0.04 mM for 3,5-diiodo-L-tyrosine (enzyme expressed in Escherichia coli and lacking the transmembrane domain, pH not specified in the publication, temperature not specified in the publication); 0.44 mM for 3,5-diiodo-L-tyrosine (mutant Y157F, expressed in Escherichia coli and lacking the transmembrane domain, pH not specified in the publication, temperature not specified in the publication)
kcat: 0.12 s-1 for 3,5-diiodo-L-tyrosine (enzyme expressed in Pichia pastoris, pH not specified in the publication, temperature not specified in the publication); 0.16 s-1 for 3,5-diiodo-L-tyrosine (enzyme expressed in Escherichia coli and lacking the transmembrane domain, pH not specified in the publication, temperature not specified in the publication); 1.08 s-1 for 3,5-diiodo-L-tyrosine (mutant Y157F, expressed in Escherichia coli and lacking the transmembrane domain, pH not specified in the publication, temperature not specified in the publication)
kcat/KM: 2.5 mM-1 s-1 for 3,5-diiodo-L-tyrosine (mutant Y157F, expressed in Escherichia coli and lacking the transmembrane domain, pH not specified in the publication, temperature not specified in the publication); 3.83 mM-1 s-1 for 3,5-diiodo-L-tyrosine (enzyme expressed in Escherichia coli and lacking the transmembrane domain, pH not specified in the publication, temperature not specified in the publication); 6 mM-1 s-1 for 3,5-diiodo-L-tyrosine (enzyme expressed in Pichia pastoris, pH not specified in the publication, temperature not specified in the publication)
Localisation: soluble
Variants: E153Q (the mutant exhibits no measurable binding affinity for 3-chloro-L-tyrosine); E153Q (mutation reduces the deiodinase activity to an undetectable level. Mutant exhibits no measurable binding affinity for the substrate); K178Q (upon expression in Escherichia coli, inactive and insoluble); Y157F (the mutation weakens the binding of 3-chloro-L-tyrosine by 20fold); Y157F (lack of the phenolic -OH of Y157F increases the kcat and KM values for deiodination by more than sevenfold and decreases the kcat/KM value more modestly by less than 40%)
Subunits: x * 30000, SDS-PAGE
Molecular weight: 30000 Da (x * 30000, SDS-PAGE)
Crystal structure: hanging dop vapor diffusion method, using 0.2 M ammonium acetate, 0.1 M BisTris (pH 6.5), and 45% v/v 2-methyl-2,4-pentanediol; structure of a truncated derivative lacking the membrane domain, residues 2-33, at its N-terminal, and its complex with substrate monoiodotyrosine. In the absence of substrate, the active site appears very accessible to solvent due to a lack of detectable structure in two surrounding regions of the polypeptide. In the presence of substrate, an active site lid comprised of a helix and loop is detected from the diffraction data. This lid effectively sequesters the substrate-flavin complex from solvent
Cloning: expressed in Sf9 insect cells and in Escherichia coli
Purification: HiTrap column chromatography
Application: synthesis (high expression of a truncated derivative lacking the membrane domain, residues 2-33, at its N-terminal is observed in Sf9 cells, whereas expression in Pichia pastoris remains low despite codon optimization. The desired expression in Escherichia coli can be achieved after replacing the two conserved Cys residues of the deiodinase with Ala and fusing the resulting protein to thioredoxin. This construct provides abundant enzyme for crystallography and mutagenesis)
Names used: iodotyrosine dehalogenase 1; iodotyrosine deiodinase; IYD; lyd

Phatarphekar, A.; Buss, J.M.; Rokita, S.E. Iodotyrosine deiodinase: a unique flavoprotein present in organisms of diverse phyla (2014), Mol. Biosyst., 10, 86-92.
Organisms: Danio rerio, Daphnia pulex, Haliscomenobacter hydrossis, Hydra vulgaris, Mus musculus
Protein: Iyd (Q9DCX8) [Mus musculus]
Substrates and products: 3-iodo-L-tyrosine + NADPH + H+ -> L-tyrosine + NADP+ + I- [Danio rerio, Hydra vulgaris, Mus musculus, Haliscomenobacter hydrossis, Daphnia pulex]
KM: 0.004 mM for 3-iodo-L-tyrosine (pH not specified in the publication, temperature not specified in the publication) [Hydra vulgaris]; 0.0066 mM for 3-iodo-L-tyrosine (pH not specified in the publication, temperature not specified in the publication) [Haliscomenobacter hydrossis]; 0.007 mM for 3-iodo-L-tyrosine (pH not specified in the publication, temperature not specified in the publication) [Daphnia pulex]; 0.008 mM for 3-iodo-L-tyrosine (pH not specified in the publication, temperature not specified in the publication) [Danio rerio]; 0.019 mM for 3-iodo-L-tyrosine (pH not specified in the publication, temperature not specified in the publication) [Mus musculus]
kcat: 0.07 s-1 for 3-iodo-L-tyrosine (pH not specified in the publication, temperature not specified in the publication) [Danio rerio]; 0.09 s-1 for 3-iodo-L-tyrosine (pH not specified in the publication, temperature not specified in the publication) [Haliscomenobacter hydrossis]; 0.12 s-1 for 3-iodo-L-tyrosine (pH not specified in the publication, temperature not specified in the publication) [Mus musculus]; 0.23 s-1 for 3-iodo-L-tyrosine (pH not specified in the publication, temperature not specified in the publication) [Hydra vulgaris]; 0.29 s-1 for 3-iodo-L-tyrosine (pH not specified in the publication, temperature not specified in the publication) [Daphnia pulex]
kcat/KM: 6 mM-1 s-1 for 3-iodo-L-tyrosine (pH not specified in the publication, temperature not specified in the publication) [Mus musculus]; 8.5 mM-1 s-1 for 3-iodo-L-tyrosine (pH not specified in the publication, temperature not specified in the publication) [Danio rerio]; 9.7 mM-1 s-1 for 3-iodo-L-tyrosine (pH not specified in the publication, temperature not specified in the publication) [Haliscomenobacter hydrossis]; 41.7 mM-1 s-1 for 3-iodo-L-tyrosine (pH not specified in the publication, temperature not specified in the publication) [Daphnia pulex]; 58.3 mM-1 s-1 for 3-iodo-L-tyrosine (pH not specified in the publication, temperature not specified in the publication) [Hydra vulgaris]

Shimizu, R.; Yamaguchi, M.; Uramaru, N.; Kuroki, H.; Ohta, S.; Kitamura, S.; Sugihara, K. Structure-activity relationships of 44 halogenated compounds for iodotyrosine deiodinase-inhibitory activity (2013), Toxicology, 314, 22-29.
Organisms: Homo sapiens
Substrates and products: 3-iodo-L-tyrosine + NADPH + H+ -> L-tyrosine + NADP+ + I-
Inhibitors (-): 4'-hydroxy-2,2',4,5'-tetrabromodiphenyl ether; 4'-hydroxy-2,2',4-tribromodiphenyl ether; 4-hydroxy-2',3,4',5,6'-pentachlorobiphenyl; 4-hydroxy-2,2',3,4',5-pentabromodiphenyl ether; 4-hydroxy-2,3,3',4'-tetrabromodiphenyl ether; benzbromarone; erythrosine B; among polychlorinated biphenyls and polybrominated diphenyl ethers without a hydroxyl group tested, including their methoxylated metabolites, none is inhibitory; phloxine B; Rose bengal (most potent inhibitor tested); triclosan
IC50: 0.0002 mM for Rose bengal (pH 7.4, 25°C); 0.0008 mM for erythrosine B (pH 7.4, 25°C); 0.0008 mM for phloxine B (pH 7.4, 25°C); 0.011 mM for benzbromarone (pH 7.4, 25°C); 0.017 mM for 4-hydroxy-2',3,4',5,6'-pentachlorobiphenyl (pH 7.4, 25°C); 0.019 mM for triclosan (pH 7.4, 25°C)
Cloning: expression in HEK-293T cell

Iglesias, A.; Garcia-Nimo, L.; Cocho de Juan, J.A.; Moreno, J.C. Towards the pre-clinical diagnosis of hypothyroidism caused by iodotyrosine deiodinase (DEHAL1) defects (2014), Best Pract. Res. Clin. Endocrinol. Metab., 28, 151-159.
Organisms: Homo sapiens
Protein: IYD (Q6PHW0) (gene DEHAL1)
Natural substrates and products: L-tyrosine + 2 NADP+ + 2 iodide <=> 3,5-diiodo-L-tyrosine + 2 NADPH + 2 H+ (via mono-iodotyrosine)
Substrates and products: L-tyrosine + 2 NADP+ + 2 iodide <=> 3,5-diiodo-L-tyrosine + 2 NADPH + 2 H+ (via mono-iodotyrosine, the reaction might involve an additional ferredoxin reductase); analytical detection method for iodotyrosine, overview
Cofactors: Ferredoxin; FMN (dependent on); the cofactors form a redox electron transport chain, overview; NADPH (NADPH is a necessary donor of electrons for the reductive reaction)
Function: malfunction (loss-of-function mutations of the enzyme lead to the iodotyrosine deiodinase deficiency (ITDD), characterized by accumulation of mono- and diiodotyrosines in thyroid gland, plasma, and urine, hypothyroidism, compressive goiter and variable mental retardation, whose diagnostic hallmark is the elevation of iodotyrosines in serum and urine. Patients harboring DEHAL1 defects so far described all belong to consanguineous families, phenotype, overview. Lack of biochemical expression of the disease at the beginning of life); the human enzyme harbors a conserved nitroreductase domain; physiological function (the thyroidal enzyme deiodinates mono- and diiodotyrosines (MIT, DIT) and recycles iodine, a scarce element in the environment, for the efficient synthesis of thyroid hormone, function and proposed components of the iodotyrosine deiodinase system, overview)
Source tissue: thyroid
Variants: A220T (naturally occuring mutation involved in iodotyrosine deiodinase); I116T (naturally occuring mutation involved in iodotyrosine deiodinase deficiency, the mutant shows highly reduced activity compared to te wild-type enzyme); mutations occuring in enzyme deficiency include homozygous one inframe-deletion of three base pairs (F105-I106L) and two missense (R101W, I116T). The mutations are located in close vicinity of each other within exon 2 of the gene encoding a putative FMN-binding site at the nitroreductase catalytic domain of the protein. All three mutations dramatically reduce the in vitro activity of the enzyme, one is also prematurely degraded; R101W (naturally occuring mutation involved in iodotyrosine deiodinase deficiency, the mutant shows highly reduced activity compared to te wild-type enzyme)
Cloning: gene DEHAL1, DNA and amino acid sequence determination and analysis, genotyping of healthy and iodotyrosine deiodinase deficiency samples
Application: diagnostics (improvement of pre-clinical detection of iodotyrosine deiodinase deficiency during the neonatal time)
Names used: Dehal1 protein; IYD

Bobyk, K.D.; Ballou, D.P.; Rokita, S.E. Rapid kinetics of dehalogenation promoted by iodotyrosine deiodinase from human thyroid (2015), Biochemistry, 54, 4487-4494.
Organisms: Homo sapiens
Natural substrates and products: L-tyrosine + 2 NADP+ + 2 iodide -> 3,5-diiodo-L-tyrosine + 2 NADPH + 2 H+
Substrates and products: L-tyrosine + 2 NADP+ + 2 bromide <=> 3,5-dibromo-L-tyrosine + 2 NADPH + 2 H+ (halide elimination does not appear to limit reactions of bromo- and iodotyrosine since both fully oxidize the reduced enzyme with nearly equivalent second-order rate constants despite the differing strength of their carbon-halogen bonds); L-tyrosine + 2 NADP+ + 2 chloride <=> 3,5-dichloro-L-tyrosine + 2 NADPH + 2 H+ (chlorotyrosine reacts with the reduced enzyme approximately 20fold more slowly than bromo- and iodotyrosine and reveals a spectral intermediate that forms at approximately the same rate as the bromo- and iodotyrosine reactions); L-tyrosine + 2 NADP+ + 2 iodide <=> 3,5-diiodo-L-tyrosine + 2 NADPH + 2 H+ (halide elimination does not appear to limit reactions of bromo- and iodotyrosine since both fully oxidize the reduced enzyme with nearly equivalent second-order rate constants despite the differing strength of their carbon-halogen bonds); fluorotyrosine is an inert substrate analogue
Cofactors: flavin (dependent on); NADPH
KM: rapid kinetics of dehalogenation promoted by iodotyrosine deiodinase from human thyroid, substrates chloro-, bromo-, and iodotyrosine bind with similar rate constants, overview. Standard two-state model, no intermediate complex accumulates during closure of the active site lid induced by substrate
Function: metabolism (reductive dehalogenation such as that catalyzed by iodotyrosine deiodinase is highly unusual in aerobic organisms but necessary for iodide salvage from iodotyrosine generated during thyroxine biosynthesis); physiological function (reductive dehalogenation such as that catalyzed by iodotyrosine deiodinase is highly unusual in aerobic organisms but necessary for iodide salvage from iodotyrosine generated during thyroxine biosynthesis)
Source tissue: thyroid
Names used: IYD

Shimizu, R. Iodotyrosine deiodinase, a novel target of environmental halogenated chemicals for disruption of the thyroid hormone system in mammals (2014), Biol. Pharm. Bull., 37, 1430-1434.
Organisms: Homo sapiens
Protein: IYD (Q6PHW0) (gene DEHAL1)
Natural substrates and products: L-tyrosine + 2 NADP+ + 2 iodide <=> 3,5-diiodo-L-tyrosine + 2 NADPH + 2 H+
Substrates and products: the enzyme can act as a general dehalogenase, promoting reductive dehalogenation of 3-bromo- and 3-chloro-L-tyrosine, though not 3-fluoro-L-tyrosine
Cofactors: FMN; NADPH
Inhibitors (-): 2',3,4',5,6'-pentachlorobiphenyl-4-ol; 2',3,4',6'-tetrachlorobiphenyl-4-ol; 2,2',5,5'-tetrachlorobiphenyl-4-ol; 2,3,6-tribromo-4-(2,4-dibromophenoxy)phenol; 2,3-dibromo-4-(2,4-dibromophenoxy)phenol; 2,5-dibromo-4-(2,4-dibromophenoxy)phenol; 3-bromo-4-(2,4-dibromophenoxy)phenol; 3-hydroxy-2,2',5,5'-tetrachlorobiphenyl; 4,4'-dihydroxy-3,3',5,5'-tetrachlorobiphenyl; 5-bromo-2-(2,4-dibromophenoxy)phenol; 5-bromo-2-(4-bromophenoxy)phenol; benzbromarone; bithionol; bromoxynil; closantel; erythrosine B; target for disruption of thyroid hormone homeostasis by environmental halogenated chemicals, e.g. food colorants, pharmaceuticals, agrochemicals, and antiparasitics, effects of environmental halogenated chemicals on iodotyrosine deiodinase activity, overview. Non-hydroxylated PCBs (e.g., 2,2',4,4'-tetrachlorobiphenyl) and PBDEs (e.g., 2,2',4,4'-tetrabromodiphenyl ether), nitrofen, trichlabendazole, miconazole and amiodarone lack IYD-inhibitory activity; nitroxynil; oxyclozanide; phloxine B; Rose bengal; tribromsalan; triclosan
Function: malfunction (thyroid dysfunction can have very serious consequences, including mental retardation); physiological function (a FMN moiety that is involved in reduced NADPH-dependent reductive deiodination of 3-iodo-Ltyrosine (MIT) and 3,5-diiodo-L-tyrosine (DIT), which are released along with the thyroid hormones T4 and T3 during thyroglobulin proteolysis. Iodotyrosine deiodinase is involved in iodide salvage by catalyzing deiodination of iodinated by-products of thyroid hormone production. Thyroid hormones play important roles in growth, development, differentiation, and basal metabolic homeostasis, as well as in brain development in human fetus and children)
Source tissue: thyroid gland
Application: target for disruption of thyroid hormone homeostasis by environmental halogenated chemicals
Names used: IYD

Sun, X.; Zhang, X.; Jiang, Y.; Bao, S.; Shan, Z.; Teng, W. Expression of iodotyrosine deiodinase in thyroid and other organs in iodine-deficient and iodine-excess rats (2015), Biol. Trace Elem. Res., 167, 272-279.
Organisms: Rattus norvegicus, Rattus norvegicus Wistar
Protein: female [Rattus norvegicus, Rattus norvegicus Wistar]
Natural substrates and products: L-tyrosine + 2 NADP+ + 2 iodide <=> 3,5-diiodo-L-tyrosine + 2 NADPH + 2 H+ [Rattus norvegicus, Rattus norvegicus Wistar]
Cofactors: flavin (a flavin mononucleotide-dependent deiodinase) [Rattus norvegicus]; NADPH (dependent on) [Rattus norvegicus]
Function: physiological function (the enzyme, catalyzing the reductive dehalogenation, is a critical enzyme in maintaining iodine homeostasis) [Rattus norvegicus]
Expression: down-regulated (the enzyme is suppressed in liver and kidney by iodine intake. Excess iodine decreases the expression of thyroidal enzyme) [Rattus norvegicus]; up-regulated (iodine deficiency results in an increased enzyme expression in thyroid) [Rattus norvegicus]
Source tissue: kidney [Rattus norvegicus]; liver [Rattus norvegicus]; tissue expression analysis of the enzyme in conditions such as iodine deficiency and excess, overview [Rattus norvegicus]; thyroid [Rattus norvegicus]
Cloning: quantitative RT-PCR enzyme expression analysis, overview [Rattus norvegicus]
Names used: IYD [Rattus norvegicus]

Hu, J.; Chuenchor, W.; Rokita, S.E. A switch between one- and two-electron chemistry of the human flavoprotein iodotyrosine deiodinase is controlled by substrate (2015), J. Biol. Chem., 290, 590-600.
Organisms: Homo sapiens
Protein: IYD (Q6PHW0) (gene DEHAL1)
Natural substrates and products: L-tyrosine + 2 NADP+ + 2 iodide <=> 3,5-diiodo-L-tyrosine + 2 NADPH + 2 H+
Substrates and products: 3-iodo-L-tyrosine + NADPH + H+ <=> L-tyrosine + NADP+ + iodide; L-tyrosine + 2 NADP+ + 2 iodide <=> 3,5-diiodo-L-tyrosine + 2 NADPH + 2 H+ (product: stepwise single electron transfer involving FMN, ferredoxin, and NADPH, overview. Ability of the substrate to provide multiple interactions with the isoalloxazine system ofFMN that are usually provided by protein side chains. Ligand binding acts to template the active site geometry and significantly stabilize the one-electron-reduced semiquinone form of FMN); L-tyrosine + NADP+ + iodide <=> 3-iodo-L-tyrosine + NADPH + H+; a synergy between substrate selectivity and catalytic activity is created by the enzyme. No activity with the substrate analog 3-fluoro-L-tyrosine
Cofactors: FMN (FMN binds non-covalently at the dimer interface established by a helix from each of the two identical subunits involving residues Ser102 and Ser128. Iodotyrosine deiodinase utilizes FMN to maintain iodide homeostasis by reductive deiodination of iodotyrosine. In the absence of an active site ligand, only the oxidized and two-electron-reduced forms of FMN are detected)
KM: Michaelis-Menten steady-state kinetics. Dissociation constants for different substrate analogues, overview; 0.031 mM for 3-iodo-L-tyrosine (pH 7.6, temperature not specified in the publication, recombinant enzyme)
kcat: 0.208 s-1 for 3-iodo-L-tyrosine (pH 7.6, temperature not specified in the publication, recombinant enzyme)
kcat/KM: 6.72 mM-1 s-1 for 3-iodo-L-tyrosine (pH 7.6, temperature not specified in the publication, recombinant enzyme)
Function: evolution (domain swaps at each N and C terminus consistent with the nitro-FMN reductase superfamily); a synergy between substrate selectivity and catalytic activity is created by the enzyme, active site and cofactor and substrate binding structures, overview; physiological function (iodotyrosine deiodinase utilizes FMN to maintain iodide homeostasis by reductive deiodination of iodotyrosine)
Localisation: membrane (transmembrane enzyme)
Source tissue: thyroid gland
Subunits: heterodimer (two identical subunits of human IYD form an alphabeta fold, 2 * 30000, recombinant enzyme, SDS-PAGE); the enzyme contains three domains: an N-terminal transmembrane region, an intermediate domain, and a catalytic domain
Molecular weight: 30000 Da (two identical subunits of human IYD form an alphabeta fold, 2 * 30000, recombinant enzyme, SDS-PAGE)
pH optimum: 7.6 (assay at)
pH range: 6-9 (pH dependence of IYD binding and turnover, tightest binding was measured near a neutral pH of 7.67.7)
Crystal structure: purified enzyme in complex with substrate 3-iodo-L-tyrosine, method optimization, hanging drop diffusion method, mixing of 0.001 ml of 12 mg/ml protein in 50mM sodium phosphate, pH 7.4, 100 mM NaCl, 1 mM DTT, and 10% glycerol with 0.001 ml of precipitant solution containing 0.05 M ammonium sulfate, 50 mM BisTris, pH 6.5, and 25% pentaerythritol ethoxylate, 2 days, 20°C. To generate co-crystals the enzyme is treated with 1.5 mM 3-iodo-L-tyrosine overnight and then subjected to the same hanging drop procedure using a well solution of 0.15 M sodium acetate, 85mM Tris-HCl, pH 8.5, 25.5% w/v PEG 4000, and 15% glycerol at 20 °C, 24 h, X-ray diffraction structure determination and analysis at 2.45-2.65 A resolution, molecular replacement
Cloning: gene DEHAL1, recombinant expression of N-terminally SUMO-tagged enzyme in Escherichia coli strain Rosetta 2(DE3)
Purification: recombinant SUMO-tagged enzyme from Escherichia coli strain Rosetta 2(DE3) by nickel affinity chromatography, tag removal, and gel filtration
Names used: IYD